microRNA: hsa-miR-22-3p
Species: Mus musculus
Database: miRTarBase
Content: experimentally tested microRNA to target interactions; genes are those of the organism named

Repressed targets with strong evidence (1):
- Ogn (osteoglycin): qRT-PCR, Western blot; PMID 22538858

Weak evidence from HITS-CLIP聽, PMID 24038734 (3):
Ddit4, Hmox1, Klf6
